MNXR169789: reaction in the MetaNetX namespace

Reaction: 9-hydroxy-octadecanoate + (9Z)-octadecenoate + H(+) = 9-(9Z-octadecenoyloxy)-octadecanoate + H2O
Mass and charge balanced.
Compounds:
- 9-hydroxy-octadecanoate (MNXM104659; chebi:136286), C18H35O3, charge -1, SMILES CCCCCCCCCC(O)CCCCCCCC(=O)[O-]
- (9Z)-octadecenoate (MNXM1364393; chebi:30823), C18H33O2, charge -1, SMILES CCCCCCCC/C=C\CCCCCCCC(=O)[O-]
- H(+) (MNXM1; mnx:PROTON), H, charge 1, SMILES [H+]
- 9-(9Z-octadecenoyloxy)-octadecanoate (MNXM163230; chebi:136282), C36H67O4, charge -1, SMILES CCCCCCCC/C=C\CCCCCCCC(=O)OC(CCCCCCCCC)CCCCCCCC(=O)[O-]
- H2O (WATER; mnx:WATER), H2O, charge 0, SMILES [H]O[H]

The same reaction in each source database:
- Rhea 52048: 9-(9Z-octadecenoyloxy)-octadecanoate + H2O = 9-hydroxy-octadecanoate + (9Z)-octadecenoate + H(+)
